Uncoupling of oxidative phosphorylation leading to growth inhibition via decreased Na-K ATPase activity
Adverse outcome pathway 266, AOP-Wiki. Short name: Uncoupling of OXPHOS leading to growth inhibition 4
OECD status: Under Development

Abstract:
The proposed project aims to develop a network of AOPs for mitochondrial uncoupler mediated adverse effects on aquatic organisms.

Events in order:
1. Molecular initiating event: Decrease, Coupling of oxidative phosphorylation [cellular level]
2. Key event: Decrease, Adenosine triphosphate pool [cellular level]
3. Key event: Decreased Na/K ATPase activity [cellular level]
4. Key event: Increase, Cell membrane depolarization [cellular level]
5. Key event: Increase, Cell injury/death [cellular level]
6. Adverse outcome: Decrease, Growth [individual level]

Causal links:
- Decrease, Coupling of oxidative phosphorylation leads to Decrease, Adenosine triphosphate pool (adjacent)
- Decrease, Adenosine triphosphate pool leads to Decreased Na/K ATPase activity (adjacent)
- Decreased Na/K ATPase activity leads to Increase, Cell membrane depolarization (adjacent)
- Increase, Cell membrane depolarization leads to Increase, Cell injury/death (adjacent)
- Increase, Cell injury/death leads to Decrease, Growth (adjacent)

Background:
The mitochondrion is central for diverse types of physiological processes, such as energy production, cell cycle regulation, lipid metabolism and ion homeostasis. Mitochondrial dysfunction has frequently been reported as a common (eco)toxicological effect induced by a wide range of environmental stressors through direct or indirect modes of action (Meyer et al., 2013). Chemical mediated mitochondrial dysfunctions are tightly associated with various diseases in human, such as neurodegeneration, cardiovascular malfunction, diabetes and cancer, and multiple types of effects in wildlife, such as metabolic disorders, growth arrest, developmental abnormalities, reproduction failure, mortality and population decline (Meyer et al., 2013). Several mitochondrial dysfunction related MIEs have been well characterized, such as uncoupling of oxidative phosphorylation (OXPHOS) and inhibition of specific protein complexes in the mitochondrial electron transport chain. These MIEs commonly affect the mitochondrial membrane potential and ATP synthetic processes, induce reactive oxygen species (ROS) and oxidative damage to DNA, protein and lipid, modulate plasma membrane ion transporter activities and trigger programmed cell death.

Evidence for chemical initiation (Decrease, Coupling of oxidative phosphorylation):
Decreased coupling of oxidative phosphorylation can be directly triggered by “uncouplers” as a molecular initiating event.
- Most of the chemical uncouplers are protonophores, a type of proton binders that can translocate protons across membranes. These protonophores share several common structural characteristics, such as bulky hydrophobic moiety, an acid dissociable group and a strong electron-withdrawing group (Terada 1990). Weak acids such as phenols, benzimidazoles and salicylic acids are considered potential protonophores.
- Classical uncouplers, such as carbonyl cyanide-p-trifluoromethoxyphenylhydrazone (FCCP), carbonyl cyanide m-chlorophenyl hydrazone (CCCP), 2,4-dinitrophenol (DNP), pentachlorophenol (PCP) and SF-6847 (Terada 1990).
- Newer uncouplers, such as triclosan (Shim 2016; Weatherly 2016), emodin (Sugiyama 2019), and hydroxylated polybrominated diphenyl ethers (PBDEs) (Legradi 2014) have been widely investigated in vertebrates.
- Computational predictions based on quantitative structure-activity relationships (Russom 1997; Schultz 1997; Naven 2012; Dreier 2019; Troger 2020) and in vitro high-throughput screening (Escher 2002; Attene-Ramos 2013; Attene-Ramos 2015; Xia 2018) have facilitated the identification and classification of potential uncouplers from a large list of chemicals.

Regulatory relevance (Decrease, Growth):
Growth is a regulatory relevant chronic toxicity endpoint for almost all organisms. Multiple OECD test guidelines have included growth either as a main endpoint of concern, or as an additional endpoint to be considered in the toxicity assessments. Relevant test guidelines include, but not only limited to:
-Test No. 201: Freshwater Alga and Cyanobacteria, Growth Inhibition Test
-Test No. 208: Terrestrial Plant Test: Seedling Emergence and Seedling Growth Test
-Test No. 211: Daphnia magna Reproduction Test
-Test No. 212: Fish, Short-term Toxicity Test on Embryo and Sac-Fry Stages
-Test No. 215: Fish, Juvenile Growth Test
-Test No. 221: Lemna sp. Growth Inhibition Test
-Test No. 228: Determination of Developmental Toxicity to Dipteran Dung Flies (Scathophaga stercoraria L. (Scathophagidae), Musca autumnalis De Geer (Muscidae))
-Test No. 241: The Larval Amphibian Growth and Development Assay (LAGDA)
-Test No. 407: Repeated Dose 28-day Oral Toxicity Study in Rodents
-Test No. 408: Repeated Dose 90-Day Oral Toxicity Study in Rodents
-Test No. 416: Two-Generation Reproduction Toxicity
-Test No. 422: Combined Repeated Dose Toxicity Study with the Reproduction/Developmental Toxicity Screening Test
-Test No. 443: Extended One-Generation Reproductive Toxicity Study
-Test No. 453: Combined Chronic Toxicity/Carcinogenicity Studies

Known modulating factors:
Modulating Factor (MF) | Influence or Outcome | KER(s) involved
| |